2-isopropylmalate synthase
Rhea reaction RHEA:21524 (part 1 of 2)

Enzyme classification: EC 2.3.3.13, 2-isopropylmalate synthase
Equation: 3-methyl-2-oxobutanoate + acetyl-CoA + H2O = (2S)-2-isopropylmalate + CoA + H(+)
Left side:
- 3-methyl-2-oxobutanoate: CHEBI:11851; formula C5H7O3, charge -1; SMILES CC(C)C(=O)C(=O)[O-]
- acetyl-CoA [acetyl-CoA(4−)]: CHEBI:57288; formula C23H34N7O17P3S, charge -4; SMILES CC(=O)SCCNC(=O)CCNC(=O)[C@H](O)C(C)(C)COP(=O)([O-])OP(=O)([O-])OC[C@H]1O[C@@H](n2cnc3c(N)ncnc32)[C@H](O)[C@@H]1OP(=O)([O-])[O-]
- H2O [water]: CHEBI:15377; formula H2O, charge 0; SMILES O
Right side:
- (2S)-2-isopropylmalate [(2S)-2-isopropylmalate(2−)]: CHEBI:1178; formula C7H10O5, charge -2; SMILES CC(C)[C@@](O)(CC(=O)[O-])C(=O)[O-]
- CoA [coenzyme A(4−)]: CHEBI:57287; formula C21H32N7O16P3S, charge -4; SMILES CC(C)(COP(=O)([O-])OP(=O)([O-])OC[C@H]1O[C@@H](n2cnc3c(N)ncnc32)[C@H](O)[C@@H]1OP(=O)([O-])[O-])[C@@H](O)C(=O)NCCC(=O)NCCS
- H(+) [hydron]: CHEBI:15378; formula H, charge 1; SMILES [H+]
Reaction SMILES (left to right): CC(C)C(=O)C(=O)[O-].CC(=O)SCCNC(=O)CCNC(=O)[C@H](O)C(C)(C)COP(=O)([O-])OP(=O)([O-])OC[C@H]1O[C@@H](N2C=NC3=C2N=CN=C3N)[C@H](O)[C@@H]1OP(=O)([O-])[O-].[H]O[H]>>CC(C)[C@@](O)(CC(=O)[O-])C(=O)[O-].CC(C)(COP(=O)([O-])OP(=O)([O-])OC[C@H]1O[C@@H](N2C=NC3=C2N=CN=C3N)[C@H](O)[C@@H]1OP(=O)([O-])[O-])[C@@H](O)C(=O)NCCC(=O)NCCS.[H+]
Status: approved, chemically balanced.
Gene Ontology function: GO:0003852 2-isopropylmalate synthase activity
Cross-references: EcoCyc 2-ISOPROPYLMALATESYN-RXN; MetaCyc 2-ISOPROPYLMALATESYN-RXN; KEGG R01213

Enzymes curated in Swiss-Prot (418 proteins, 410 organisms):
- Arabidopsis thaliana (Mouse-ear cress): IPMS2, 2-isopropylmalate synthase 2, chloroplastic (Q9C550; experimental; PMID:15155874, PMID:17189332); IPMS1, 2-isopropylmalate synthase 1, chloroplastic (Q9LPR4; experimental; PMID:17189332)
- Leptospira interrogans serogroup Icterohaemorrhagiae serovar Lai (strain 56601): leuA1, 2-isopropylmalate synthase 1 (Q8F445; physiological direction left-to-right; experimental; PMID:15292141); leuA2, 2-isopropylmalate synthase 2 (Q8F8T4; physiological direction left-to-right; experimental; PMID:15292141)
- Methanocaldococcus jannaschii (strain ATCC 43067 / DSM 2661 / JAL-1 / JCM 10045 / NBRC 100440) (Methanococcus jannaschii): leuA, 2-isopropylmalate synthase (Q58595; experimental; PMID:9665716)
- Mycobacterium tuberculosis (strain ATCC 25618 / H37Rv): leuA, 2-isopropylmalate synthase (P9WQB3; experimental; PMID:11914056, PMID:16846242)
- Neisseria meningitidis serogroup B (strain ATCC BAA-335 / MC58): leuA, 2-isopropylmalate synthase (Q9JZG1; physiological direction left-to-right; experimental; PMID:20117081)
- Saccharomyces cerevisiae (strain ATCC 204508 / S288c) (Baker's yeast): LEU4, 2-isopropylmalate synthase (P06208; physiological direction left-to-right; experimental; PMID:3275644); LEU9, 2-isopropylmalate synthase 2, mitochondrial (Q12166)
- Salmonella typhimurium (strain LT2 / SGSC1412 / ATCC 700720): leuA, 2-isopropylmalate synthase (P15875; experimental; PMID:4976555, PMID:6195343)
- Sulfolobus acidocaldarius (strain ATCC 33909 / DSM 639 / JCM 8929 / NBRC 15157 / NCIMB 11770): Saci_0940, 2-isopropylmalate synthase (Q4JA78; physiological direction left-to-right; experimental; PMID:31330039)
- Acetivibrio thermocellus (strain ATCC 27405 / DSM 1237 / JCM 9322 / NBRC 103400 / NCIMB 10682 / NRRL B-4536 / VPI 7372) (Clostridium thermocellum): leuA, 2-isopropylmalate synthase (A3DF94; by sequence model)
- Acetoanaerobium sticklandii (strain ATCC 12662 / DSM 519 / JCM 1433 / CCUG 9281 / NCIMB 10654 / HF) (Clostridium sticklandii): leuA, 2-isopropylmalate synthase (E3PVH7; by sequence model)
- Acidimicrobium ferrooxidans (strain DSM 10331 / JCM 15462 / NBRC 103882 / ICP): leuA, 2-isopropylmalate synthase (C7M0E4; by sequence model)
- Acidovorax ebreus (strain TPSY) (Diaphorobacter sp. (strain TPSY)): leuA, 2-isopropylmalate synthase (B9MA32; by sequence model)
- Acidovorax sp. (strain JS42): leuA, 2-isopropylmalate synthase (A1W6T7; by sequence model)
- Aeromonas hydrophila subsp. hydrophila (strain ATCC 7966 / DSM 30187 / BCRC 13018 / CCUG 14551 / JCM 1027 / KCTC 2358 / NCIMB 9240 / NCTC 8049): leuA, 2-isopropylmalate synthase (A0KGM9; by sequence model)
- Aeromonas salmonicida (strain A449): leuA, 2-isopropylmalate synthase (A4SR62; by sequence model)
- Afipia carboxidovorans (strain ATCC 49405 / DSM 1227 / KCTC 32145 / OM5) (Oligotropha carboxidovorans): leuA, 2-isopropylmalate synthase (B6JB87; by sequence model)
- Agrobacterium fabrum (strain C58 / ATCC 33970) (Agrobacterium tumefaciens (strain C58)): leuA, 2-isopropylmalate synthase (Q8UD63; by sequence model)
- Albidiferax ferrireducens (strain ATCC BAA-621 / DSM 15236 / T118) (Rhodoferax ferrireducens): leuA, 2-isopropylmalate synthase (Q21VZ1; by sequence model)
- Alcanivorax borkumensis (strain ATCC 700651 / DSM 11573 / NCIMB 13689 / SK2): leuA, 2-isopropylmalate synthase (Q0VLR3; by sequence model)
- Aliarcobacter butzleri (strain RM4018) (Arcobacter butzleri): leuA, 2-isopropylmalate synthase (A8ES07; by sequence model)
- Aliivibrio fischeri (strain ATCC 700601 / ES114) (Vibrio fischeri): leuA, 2-isopropylmalate synthase (Q5E856; by sequence model)
- Aliivibrio fischeri (strain MJ11) (Vibrio fischeri): leuA, 2-isopropylmalate synthase (B5FGH4; by sequence model)
- Aliivibrio salmonicida (strain LFI1238) (Vibrio salmonicida (strain LFI1238)): leuA, 2-isopropylmalate synthase (B6ELK0; by sequence model)
- Alternaria alternata (Alternaria rot fungus) (Torula alternata): AMT7, Isopropyl malate synthase AMT7 (C9K7B8; by similarity)
- Anoxybacillus flavithermus (strain DSM 21510 / WK1): leuA, 2-isopropylmalate synthase (B7GH19; by sequence model)
- Aquifex aeolicus (strain VF5): leuA, 2-isopropylmalate synthase (O67862; by sequence model)
- Archaeoglobus fulgidus (strain ATCC 49558 / DSM 4304 / JCM 9628 / NBRC 100126 / VC-16): leuA, Probable 2-isopropylmalate synthase (O30020; by similarity)
- Aromatoleum aromaticum (strain DSM 19018 / LMG 30748 / EbN1) (Azoarcus sp. (strain EbN1)): leuA, 2-isopropylmalate synthase (Q5NXN2; by sequence model)
- Arthrobacter sp. (strain FB24): leuA, 2-isopropylmalate synthase (A0JX36; by sequence model)
- Aspergillus pachycristata (strain ATCC 58397 / KCTC 6058 / NRRL 11440 / A42355) (Aspergillus nidulans var. roseus): htyA, Isopropyl malate synthase htyA (K0E4E5; curator inference; PMID:22998630)
- Azoarcus olearius: leuA, 2-isopropylmalate synthase (A1KBD3; by sequence model)
- Azotobacter vinelandii (strain DJ / ATCC BAA-1303): leuA, 2-isopropylmalate synthase (C1DE40; by sequence model)
- Bacillus anthracis: leuA, 2-isopropylmalate synthase (Q81T68; by sequence model)
- Bacillus anthracis (strain A0248): leuA, 2-isopropylmalate synthase (C3P4Z6; by sequence model)
- Bacillus anthracis (strain CDC 684 / NRRL 3495): leuA, 2-isopropylmalate synthase (C3L9Q7; by sequence model)
- Bacillus cereus (strain 03BB102): leuA, 2-isopropylmalate synthase (C1EMA9; by sequence model)
- Bacillus cereus (strain AH820): leuA, 2-isopropylmalate synthase (B7JFY5; by sequence model)
- Bacillus cereus (strain ATCC 10987 / NRS 248): leuA, 2-isopropylmalate synthase (Q73BA0; by sequence model)
- Bacillus cereus (strain Q1): leuA, 2-isopropylmalate synthase (B9IUZ0; by sequence model)
- Bacillus cereus (strain ZK / E33L): leuA, 2-isopropylmalate synthase (Q63DX8; by sequence model)
- Bacillus cytotoxicus (strain DSM 22905 / CIP 110041 / 391-98 / NVH 391-98): leuA, 2-isopropylmalate synthase (A7GMU1; by sequence model)
- Bacillus licheniformis (strain ATCC 14580 / DSM 13 / JCM 2505 / CCUG 7422 / NBRC 12200 / NCIMB 9375 / NCTC 10341 / NRRL NRS-1264 / Gibson 46): leuA, 2-isopropylmalate synthase (Q65GI8; by sequence model)
- Bacillus mycoides (strain KBAB4) (Bacillus weihenstephanensis): leuA, 2-isopropylmalate synthase (A9VLG7; by sequence model)
- Bacillus pumilus (strain SAFR-032): leuA, 2-isopropylmalate synthase (A8FAK7; by sequence model); leuA, 2-isopropylmalate synthase (A8FFW5; by sequence model)
- Bacillus subtilis (strain 168): leuA, 2-isopropylmalate synthase (P94565; by sequence model)
- Bacillus thuringiensis (strain Al Hakam): leuA, 2-isopropylmalate synthase (A0RBL2; by sequence model)
- Bacillus thuringiensis subsp. konkukian (strain 97-27): leuA, 2-isopropylmalate synthase (Q6HLF3; by sequence model)
- Bacillus velezensis (strain DSM 23117 / BGSC 10A6 / LMG 26770 / FZB42) (Bacillus amyloliquefaciens subsp. plantarum): leuA, 2-isopropylmalate synthase (A7Z7B8; by sequence model)
- Bifidobacterium longum subsp. infantis (strain ATCC 15697 / DSM 20088 / JCM 1222 / NCTC 11817 / S12): leuA, 2-isopropylmalate synthase (B7GT76; by sequence model)
- Blochmanniella floridana: leuA, 2-isopropylmalate synthase (Q7VQJ6; by sequence model)
- Blochmanniella pennsylvanica (strain BPEN): leuA, 2-isopropylmalate synthase (Q493R0; by sequence model)
- Bordetella petrii (strain ATCC BAA-461 / DSM 12804 / CCUG 43448 / CIP 107267 / Se-1111R): leuA, 2-isopropylmalate synthase (A9HW07; by sequence model)
- Bradyrhizobium diazoefficiens (strain JCM 10833 / BCRC 13528 / IAM 13628 / NBRC 14792 / USDA 110): leuA, 2-isopropylmalate synthase (Q89GB0; by sequence model)
- Bradyrhizobium sp. (strain BTAi1 / ATCC BAA-1182): leuA, 2-isopropylmalate synthase (A5EP79; by sequence model)
- Bradyrhizobium sp. (strain ORS 278): leuA, 2-isopropylmalate synthase (A4YZ76; by sequence model)
- Brevibacillus brevis (strain 47 / JCM 6285 / NBRC 100599): leuA, 2-isopropylmalate synthase (C0Z9C8; by sequence model)
- Brucella melitensis biotype 1 (strain ATCC 23456 / CCUG 17765 / NCTC 10094 / 16M): leuA, 2-isopropylmalate synthase (Q8YIJ3; by sequence model)
- Brucella suis biovar 1 (strain 1330): leuA, 2-isopropylmalate synthase (Q8FZC4; by sequence model)
- Buchnera aphidicola subsp. Acyrthosiphon pisum (strain APS) (Acyrthosiphon pisum symbiotic bacterium): leuA, 2-isopropylmalate synthase (Q9ZEY8; by sequence model)
- Buchnera aphidicola subsp. Baizongia pistaciae (strain Bp): leuA, Putative 2-isopropylmalate synthase (Q89A49; by similarity)
- Buchnera aphidicola subsp. Cinara cedri (strain Cc): leuA, 2-isopropylmalate synthase (Q5WQ01; by sequence model)
- Buchnera aphidicola subsp. Diuraphis noxia: leuA, 2-isopropylmalate synthase (O85070; by sequence model)
- Buchnera aphidicola subsp. Macrosiphoniella ludovicianae: leuA, 2-isopropylmalate synthase (Q9EVG4; by sequence model)
- Buchnera aphidicola subsp. Pemphigus spyrothecae: leuA, 2-isopropylmalate synthase (P58898; by similarity)
- Buchnera aphidicola subsp. Rhopalosiphum padi: leuA, 2-isopropylmalate synthase (P48571; by sequence model)
- Buchnera aphidicola subsp. Schizaphis graminum (strain Sg): leuA, 2-isopropylmalate synthase (O85063; by sequence model)
- Buchnera aphidicola subsp. Thelaxes suberi: leuA, 2-isopropylmalate synthase (O31287; by similarity)
- Buchnera aphidicola subsp. Uroleucon ambrosiae: leuA, 2-isopropylmalate synthase (Q9EVH0; by sequence model)
- Buchnera aphidicola subsp. Uroleucon erigeronensis: leuA, 2-isopropylmalate synthase (Q9EVH6; by sequence model)
- Buchnera aphidicola subsp. Uroleucon rurale: leuA, 2-isopropylmalate synthase (Q9EVE3; by similarity)
- Buchnera aphidicola subsp. Uroleucon sonchi: leuA, 2-isopropylmalate synthase (Q9EVI8; by sequence model)
- Burkholderia ambifaria (strain ATCC BAA-244 / DSM 16087 / CCUG 44356 / LMG 19182 / AMMD) (Burkholderia cepacia (strain AMMD)): leuA, 2-isopropylmalate synthase (Q0BDB9; by sequence model)
- Burkholderia ambifaria (strain MC40-6): leuA, 2-isopropylmalate synthase (B1YTR7; by sequence model)
- Burkholderia cenocepacia (strain ATCC BAA-245 / DSM 16553 / LMG 16656 / NCTC 13227 / J2315 / CF5610) (Burkholderia cepacia (strain J2315)): leuA, 2-isopropylmalate synthase (B4E5N2; by sequence model)
- Burkholderia cenocepacia (strain HI2424): leuA, 2-isopropylmalate synthase (A0K933; by sequence model)
- Burkholderia lata (strain ATCC 17760 / DSM 23089 / LMG 22485 / NCIMB 9086 / R18194 / 383): leuA, 2-isopropylmalate synthase (Q39ED5; by sequence model)
- Burkholderia multivorans (strain ATCC 17616 / 249): leuA, 2-isopropylmalate synthase (A9AJN4; by sequence model)
- Burkholderia orbicola (strain AU 1054): leuA, 2-isopropylmalate synthase (Q1BV03; by sequence model)
- Burkholderia orbicola (strain MC0-3): leuA, 2-isopropylmalate synthase (B1JVQ1; by sequence model)
- Burkholderia pseudomallei (strain 1106a): leuA, 2-isopropylmalate synthase (A3NT94; by sequence model)
- Burkholderia pseudomallei (strain 1710b): leuA, 2-isopropylmalate synthase (Q3JUB9; by sequence model)
- Burkholderia pseudomallei (strain 668): leuA, 2-isopropylmalate synthase (A3N7K7; by sequence model)
- Burkholderia pseudomallei (strain K96243): leuA, 2-isopropylmalate synthase (Q63VP3; by sequence model)
- Burkholderia vietnamiensis (strain G4 / LMG 22486) (Burkholderia cepacia (strain R1808)): leuA, 2-isopropylmalate synthase (A4JGE0; by sequence model)
- Caldanaerobacter subterraneus subsp. tengcongensis (strain DSM 15242 / JCM 11007 / NBRC 100824 / MB4) (Thermoanaerobacter tengcongensis): leuA2, 2-isopropylmalate synthase 2 (Q8RCF9; by similarity); leuA1, 2-isopropylmalate synthase 1 (Q8RDK3; by similarity)
- Campylobacter concisus (strain 13826): leuA, 2-isopropylmalate synthase (A7ZES2; by sequence model)
- Campylobacter fetus subsp. fetus (strain 82-40): leuA, 2-isopropylmalate synthase (A0RQK7; by sequence model)
- Campylobacter hominis (strain ATCC BAA-381 / DSM 21671 / CCUG 45161 / LMG 19568 / NCTC 13146 / CH001A): leuA, 2-isopropylmalate synthase (A7I0N8; by sequence model)
- Campylobacter jejuni (strain RM1221): leuA, 2-isopropylmalate synthase (Q5HS76; by sequence model)
- Campylobacter jejuni subsp. doylei (strain ATCC BAA-1458 / RM4099 / 269.97): leuA, 2-isopropylmalate synthase (A7H667; by sequence model)
- Campylobacter jejuni subsp. jejuni serotype O:2 (strain ATCC 700819 / NCTC 11168): leuA, 2-isopropylmalate synthase (Q9PLV9; by sequence model)
- Campylobacter jejuni subsp. jejuni serotype O:23/36 (strain 81-176): leuA, 2-isopropylmalate synthase (A1W1X2; by sequence model)
- Campylobacter jejuni subsp. jejuni serotype O:6 (strain 81116 / NCTC 11828): leuA, 2-isopropylmalate synthase (A8FP35; by sequence model)
- Carboxydothermus hydrogenoformans (strain ATCC BAA-161 / DSM 6008 / Z-2901): leuA, 2-isopropylmalate synthase (Q3AEQ5; by sequence model)
- Catenulispora acidiphila (strain DSM 44928 / JCM 14897 / NBRC 102108 / NRRL B-24433 / ID139908): leuA, 2-isopropylmalate synthase (C7QJN7; by sequence model)
- Caulobacter sp. (strain K31): leuA, 2-isopropylmalate synthase (B0T0G9; by sequence model)
- Caulobacter vibrioides (strain ATCC 19089 / CIP 103742 / CB 15) (Caulobacter crescentus): leuA, 2-isopropylmalate synthase (Q9A823; by sequence model)
- Caulobacter vibrioides (strain NA1000 / CB15N) (Caulobacter crescentus): leuA, 2-isopropylmalate synthase (B8H607; by sequence model)
- Chromobacterium violaceum (strain ATCC 12472 / DSM 30191 / JCM 1249 / CCUG 213 / NBRC 12614 / NCIMB 9131 / NCTC 9757 / MK): leuA, 2-isopropylmalate synthase (Q7P0H2; by sequence model)
- Citrobacter koseri (strain ATCC BAA-895 / CDC 4225-83 / SGSC4696): leuA, 2-isopropylmalate synthase (A8ALM5; by sequence model)
- Clavibacter michiganensis subsp. michiganensis (strain NCPPB 382): leuA, 2-isopropylmalate synthase (A5CRB9; by sequence model)
- Clavibacter sepedonicus (Clavibacter michiganensis subsp. sepedonicus): leuA, 2-isopropylmalate synthase (B0RCQ8; by sequence model)
- Clostridium acetobutylicum (strain ATCC 824 / DSM 792 / JCM 1419 / IAM 19013 / LMG 5710 / NBRC 13948 / NRRL B-527 / VKM B-1787 / 2291 / W): leuA, 2-isopropylmalate synthase (Q97MC5; by sequence model)
- Clostridium kluyveri (strain ATCC 8527 / DSM 555 / NBRC 12016 / NCIMB 10680 / K1): leuA, 2-isopropylmalate synthase (A5MZ76; by sequence model)
- Clostridium kluyveri (strain NBRC 12016): leuA, 2-isopropylmalate synthase (B9E371; by sequence model)
- Corynebacterium efficiens (strain DSM 44549 / YS-314 / AJ 12310 / JCM 11189 / NBRC 100395): leuA, 2-isopropylmalate synthase (Q8FU05; by sequence model)
- Corynebacterium glutamicum (strain ATCC 13032 / DSM 20300 / JCM 1318 / BCRC 11384 / CCUG 27702 / LMG 3730 / NBRC 12168 / NCIMB 10025 / NRRL B-2784 / 534): leuA, 2-isopropylmalate synthase (P42455; by sequence model)
- Corynebacterium glutamicum (strain R): leuA, 2-isopropylmalate synthase (A4QAP0; by sequence model)
- Crocosphaera subtropica (strain ATCC 51142 / BH68) (Cyanothece sp. (strain ATCC 51142)): leuA, 2-isopropylmalate synthase (B1WQQ4; by sequence model)
- Cronobacter sakazakii (strain ATCC BAA-894) (Enterobacter sakazakii): leuA, 2-isopropylmalate synthase (A7MIC5; by sequence model)
- Cupriavidus metallidurans (strain ATCC 43123 / DSM 2839 / NBRC 102507 / CH34) (Ralstonia metallidurans): leuA, 2-isopropylmalate synthase (Q1LPX2; by sequence model)
- Cupriavidus necator (strain ATCC 17699 / DSM 428 / KCTC 22496 / NCIMB 10442 / H16 / Stanier 337) (Ralstonia eutropha): leuA, 2-isopropylmalate synthase (Q0KCT8; by sequence model)
- Cupriavidus pinatubonensis (strain JMP 134 / LMG 1197) (Cupriavidus necator (strain JMP 134)): leuA, 2-isopropylmalate synthase (Q473V1; by sequence model)
- Cupriavidus taiwanensis (strain DSM 17343 / BCRC 17206 / CCUG 44338 / CIP 107171 / LMG 19424 / R1) (Ralstonia taiwanensis (strain LMG 19424)): leuA, 2-isopropylmalate synthase (B2AHM5; by sequence model)
- Cycas revoluta (Sago palm): 2-isopropylmalate synthase (P85362)
- Dechloromonas aromatica (strain RCB): leuA, 2-isopropylmalate synthase (Q47BI0; by sequence model)
- Deinococcus radiodurans (strain ATCC 13939 / DSM 20539 / JCM 16871 / CCUG 27074 / LMG 4051 / NBRC 15346 / NCIMB 9279 / VKM B-1422 / R1): leuA, 2-isopropylmalate synthase (Q9RUA9; by sequence model)
- Desulfitobacterium hafniense (strain Y51): leuA, 2-isopropylmalate synthase (Q24PE3; by sequence model)
- Desulforamulus reducens (strain ATCC BAA-1160 / DSM 100696 / MI-1) (Desulfotomaculum reducens): leuA, 2-isopropylmalate synthase (A4J181; by sequence model)
- Desulforudis audaxviator (strain MP104C): leuA, 2-isopropylmalate synthase (B1I1Y1; by sequence model)
- Dictyoglomus thermophilum (strain ATCC 35947 / DSM 3960 / H-6-12): leuA, 2-isopropylmalate synthase (B5YEF4; by sequence model)
- Dictyoglomus turgidum (strain DSM 6724 / Z-1310): leuA, 2-isopropylmalate synthase (B8E2W9; by sequence model)
- Ectopseudomonas mendocina (strain ymp) (Pseudomonas mendocina): leuA, 2-isopropylmalate synthase (A4XY24; by sequence model)
- Edwardsiella ictaluri (strain 93-146): leuA, 2-isopropylmalate synthase (C5B7R4; by sequence model)
- Endomicrobium trichonymphae: leuA, 2-isopropylmalate synthase (B1H0A7; by sequence model)
- Enterobacter sp. (strain 638): leuA, 2-isopropylmalate synthase (A4W6H9; by sequence model)
- Erwinia tasmaniensis (strain DSM 17950 / CFBP 7177 / CIP 109463 / NCPPB 4357 / Et1/99): leuA, 2-isopropylmalate synthase (B2VDA7; by sequence model)
- Escherichia coli (strain 55989 / EAEC): leuA, 2-isopropylmalate synthase (B7LFU5; by sequence model)
- Escherichia coli (strain ATCC 8739 / DSM 1576 / NBRC 3972 / NCIMB 8545 / WDCM 00012 / Crooks): leuA, 2-isopropylmalate synthase (B1IRA4; by sequence model)
- Escherichia coli (strain K12 / MC4100 / BW2952): leuA, 2-isopropylmalate synthase (C4ZPZ7; by sequence model)
- Escherichia coli (strain K12): leuA, 2-isopropylmalate synthase (P09151; by sequence model)
- Escherichia coli (strain SE11): leuA, 2-isopropylmalate synthase (B6HZ24; by sequence model)
- Escherichia coli (strain SMS-3-5 / SECEC): leuA, 2-isopropylmalate synthase (B1LG11; by sequence model)
- Escherichia coli (strain UTI89 / UPEC): leuA, 2-isopropylmalate synthase (Q1RGC3; by sequence model)
- Escherichia coli O127:H6 (strain E2348/69 / EPEC): leuA, 2-isopropylmalate synthase (B7UIC4; by sequence model)
- Escherichia coli O139:H28 (strain E24377A / ETEC): leuA, 2-isopropylmalate synthase (A7ZHG6; by sequence model)
- Escherichia coli O157:H7: leuA, 2-isopropylmalate synthase (Q8X9Z8; by sequence model)
- Escherichia coli O157:H7 (strain EC4115 / EHEC): leuA, 2-isopropylmalate synthase (B5YZB0; by sequence model)
- Escherichia coli O17:K52:H18 (strain UMN026 / ExPEC): leuA, 2-isopropylmalate synthase (B7N7U9; by sequence model)
- Escherichia coli O1:K1 / APEC: leuA, 2-isopropylmalate synthase (A1A7C2; by sequence model)
- Escherichia coli O45:K1 (strain S88 / ExPEC): leuA, 2-isopropylmalate synthase (B7MAJ9; by sequence model)
- Escherichia coli O6:H1 (strain CFT073 / ATCC 700928 / UPEC): leuA, 2-isopropylmalate synthase (Q8FL75; by sequence model)
- Escherichia coli O6:K15:H31 (strain 536 / UPEC): leuA, 2-isopropylmalate synthase (Q0TLR5; by sequence model)
- Escherichia coli O7:K1 (strain IAI39 / ExPEC): leuA, 2-isopropylmalate synthase (B7NHI2; by sequence model)
- Escherichia coli O8 (strain IAI1): leuA, 2-isopropylmalate synthase (B7M119; by sequence model)
- Escherichia coli O81 (strain ED1a): leuA, 2-isopropylmalate synthase (B7MNT2; by sequence model)
- Escherichia coli O9:H4 (strain HS): leuA, 2-isopropylmalate synthase (A7ZW25; by sequence model)
- Escherichia fergusonii (strain ATCC 35469 / DSM 13698 / CCUG 18766 / IAM 14443 / JCM 21226 / LMG 7866 / NBRC 102419 / NCTC 12128 / CDC 0568-73): leuA, 2-isopropylmalate synthase (B7LWE2; by sequence model)
- Geobacillus kaustophilus (strain HTA426): leuA, 2-isopropylmalate synthase (Q5KWJ3; by sequence model)
- Geobacillus sp. (strain WCH70): leuA, 2-isopropylmalate synthase (C5D5M0; by sequence model)
- Geobacillus sp. (strain Y412MC10): leuA, 2-isopropylmalate synthase (D3EBC1; by sequence model)
- Geobacillus stearothermophilus (Bacillus stearothermophilus): leuA, 2-isopropylmalate synthase (Q8RL85; by sequence model)
- Geobacillus thermodenitrificans (strain NG80-2): leuA, 2-isopropylmalate synthase (A4IRH8; by sequence model)
- Glarea lozoyensis (strain ATCC 20868 / MF5171): gloH, Isopropyl malate synthase gloH (S3D9F8; by similarity)
- Gloeobacter violaceus (strain ATCC 29082 / PCC 7421): leuA, 2-isopropylmalate synthase (Q7NI93; by sequence model)
- Gloeothece citriformis (strain PCC 7424) (Cyanothece sp. (strain PCC 7424)): leuA, 2-isopropylmalate synthase (B7KJX8; by sequence model)
- Glycine max (Soybean) (Glycine hispida): GMN56, Probable 2-isopropylmalate synthase (Q39891; by similarity)
- Haemophilus influenzae (strain 86-028NP): leuA, 2-isopropylmalate synthase (Q4QLS4; by sequence model)
- Haemophilus influenzae (strain ATCC 51907 / DSM 11121 / KW20 / Rd): leuA, 2-isopropylmalate synthase (P43861; by sequence model)
- Haemophilus influenzae (strain PittEE): leuA, 2-isopropylmalate synthase (A5UD85; by sequence model)
- Halalkalibacterium halodurans (strain ATCC BAA-125 / DSM 18197 / FERM 7344 / JCM 9153 / C-125) (Bacillus halodurans): leuA, 2-isopropylmalate synthase (Q9K8E8; by sequence model)
- Halothermothrix orenii (strain H 168 / OCM 544 / DSM 9562): leuA, 2-isopropylmalate synthase (B8CX21; by sequence model)
- Helicobacter hepaticus (strain ATCC 51449 / 3B1): leuA, 2-isopropylmalate synthase (Q7VH30; by sequence model)
- Heliobacterium modesticaldum (strain ATCC 51547 / Ice1): leuA, 2-isopropylmalate synthase (B0TCR1; by sequence model)
- Herbaspirillum seropedicae (strain SmR1): leuA, 2-isopropylmalate synthase (D8J0Q1; by sequence model)
- Histophilus somni (strain 129Pt) (Haemophilus somnus): leuA, 2-isopropylmalate synthase (Q0I2G1; by sequence model)
- Histophilus somni (strain 2336) (Haemophilus somnus): leuA, 2-isopropylmalate synthase (B0USF6; by sequence model)
- Hydrogenovibrio crunogenus (strain DSM 25203 / XCL-2) (Thiomicrospira crunogena): leuA, 2-isopropylmalate synthase (Q31EF5; by sequence model); leuA, 2-isopropylmalate synthase (Q31I16; by sequence model)
- Ignicoccus hospitalis (strain KIN4/I / DSM 18386 / JCM 14125): leuA, Probable 2-isopropylmalate synthase (A8AB61; by similarity)
- Kineococcus radiotolerans (strain ATCC BAA-149 / DSM 14245 / SRS30216): leuA, 2-isopropylmalate synthase (A6WDF2; by sequence model)
- Klebsiella pneumoniae subsp. pneumoniae (strain ATCC 700721 / MGH 78578): leuA, 2-isopropylmalate synthase (A6T4L9; by sequence model)
- Klebsiella variicola (strain 342) (Klebsiella pneumoniae): leuA, 2-isopropylmalate synthase (B5Y1W2; by sequence model)
- Kocuria rhizophila (strain ATCC 9341 / DSM 348 / NBRC 103217 / DC2201): leuA, 2-isopropylmalate synthase (B2GHT7; by sequence model)
- Lactococcus lactis subsp. cremoris (strain SK11): leuA, 2-isopropylmalate synthase (Q02YX5; by sequence model)
- Lactococcus lactis subsp. lactis (strain IL1403) (Streptococcus lactis): leuA, 2-isopropylmalate synthase (Q02141; by sequence model)
- Leifsonia xyli subsp. xyli (strain CTCB07): leuA, 2-isopropylmalate synthase (Q6AED3; by sequence model)
- Leptospira interrogans serogroup Icterohaemorrhagiae serovar copenhageni (strain Fiocruz L1-130): leuA, 2-isopropylmalate synthase (Q72RL9; by sequence model)
- Leptothrix cholodnii (strain ATCC 51168 / LMG 8142 / SP-6) (Leptothrix discophora (strain SP-6)): leuA, 2-isopropylmalate synthase (B1XYA8; by sequence model)
- Listeria innocua serovar 6a (strain ATCC BAA-680 / CLIP 11262): leuA, 2-isopropylmalate synthase (Q92A28; by sequence model)
- Listeria monocytogenes serotype 4a (strain HCC23): leuA, 2-isopropylmalate synthase (B8DBU4; by sequence model)
- Listeria monocytogenes serotype 4b (strain CLIP80459): leuA, 2-isopropylmalate synthase (C1KWT1; by sequence model)
- Listeria monocytogenes serotype 4b (strain F2365): leuA, 2-isopropylmalate synthase (Q71Y35; by sequence model)
- Listeria monocytogenes serovar 1/2a (strain ATCC BAA-679 / EGD-e): leuA, 2-isopropylmalate synthase (Q8Y5R9; by sequence model)
- Listeria welshimeri serovar 6b (strain ATCC 35897 / DSM 20650 / CCUG 15529 / CIP 8149 / NCTC 11857 / SLCC 5334 / V8): leuA, 2-isopropylmalate synthase (A0AK92; by sequence model)
- Lysinibacillus sphaericus (strain C3-41): leuA, 2-isopropylmalate synthase (B1HR98; by sequence model)
- Magnetococcus marinus (strain ATCC BAA-1437 / JCM 17883 / MC-1): leuA, 2-isopropylmalate synthase (A0LBW3; by sequence model)
- Marinomonas sp. (strain MWYL1): leuA, 2-isopropylmalate synthase (A6VSA9; by sequence model)
- Mesorhizobium japonicum (strain LMG 29417 / CECT 9101 / MAFF 303099) (Mesorhizobium loti (strain MAFF 303099)): leuA, 2-isopropylmalate synthase (Q98HN3; by sequence model)
- Methanopyrus kandleri (strain AV19 / DSM 6324 / JCM 9639 / NBRC 100938): leuA, Probable 2-isopropylmalate synthase (Q8TYB1)
- Methanosarcina acetivorans (strain ATCC 35395 / DSM 2834 / JCM 12185 / C2A): leuA, Probable 2-isopropylmalate synthase (Q8THA5; by similarity)
- Methanosarcina mazei (strain ATCC BAA-159 / DSM 3647 / Goe1 / Go1 / JCM 11833 / OCM 88) (Methanosarcina frisia): leuA, Probable 2-isopropylmalate synthase (P58968)
- Methanothermobacter thermautotrophicus (strain ATCC 29096 / DSM 1053 / JCM 10044 / NBRC 100330 / Delta H) (Methanobacterium thermoautotrophicum): leuA, Probable 2-isopropylmalate synthase (O27525; by similarity)
- Methylacidiphilum infernorum (isolate V4) (Methylokorus infernorum (strain V4)): leuA, 2-isopropylmalate synthase (B3DX88; by sequence model)
- Methylibium petroleiphilum (strain ATCC BAA-1232 / LMG 22953 / PM1): leuA, 2-isopropylmalate synthase (A2SHL8; by sequence model)
- Methylobacterium nodulans (strain LMG 21967 / CNCM I-2342 / ORS 2060): leuA, 2-isopropylmalate synthase (B8IHS8; by sequence model)
- Methylococcus capsulatus (strain ATCC 33009 / NCIMB 11132 / Bath): leuA, 2-isopropylmalate synthase (Q605K7; by sequence model)
- Methylorubrum populi (strain ATCC BAA-705 / NCIMB 13946 / BJ001) (Methylobacterium populi): leuA, 2-isopropylmalate synthase (B1ZDN3; by sequence model)
